SHFL
Organism: Homo sapiens
Identifier: Q9NUL5
Protein name: Shiftless antiviral inhibitor of ribosomal frameshifting protein

Regulation collected from pathway and interaction resources:
1. MYC (Myc proto-oncogene protein) inhibits SHFL [SPIKE; PMID 17093053]
2. FOXP3 (Forkhead box protein P3) regulates transcription of SHFL [HTRIdb; PMID 20554955]

Intercellular roles and location: intracellular